Proposed catalytic cycle
Enantioselective Synthesis of α-Allyl Amino Esters via Hydrogen-Bond-Donor Catalysis. Andrew J. Bendelsmith, et al. J Am Chem Soc. ;141(29):11414-11419. PMC7293823, Figure 2:

(A) Proposed catalytic cycle. Observed first order dependence on 1-Cbz and Nuc indicate that nucleophilic addition is the rate-determining step. (B) Concerted SN2 and stepwise SN1 mechanisms require different mechanisms for enantioinduction. (C) Computational evaluation of the uncatalyzed reaction predicts that the SN1 pathway is much higher in energy than the SN2 pathway. All DFT calculations were performed at the B3LYP-D3(BJ)/6-311+G(d,p) level of theory including solvent corrections PCM(DCM). For a fuller discussion of the computational study, see .
